Candidate Homo sapiens genes, from OCR of the figure and alias matching: ATF4, EIF2A, ATF6, TRAF2

Caption: Apoptosis and Inflammatory Signal Pathways Associated with Unremitted ER Stress and UPR. Chronic ERS triggers both inflammatory and apoptotic pathways of the UPR. IRE–1α and PERK both trigger UPR–mediated inflammation and apoptosis. Dimerization of PERK phosphorylates eIF2α which attenuates global mRNA translation. However, downstream signalling increases the expression of inflammatory genes. Furthermore, the activation of CHOP by p–eIF2α can also initiate inflammation and apoptosis. Prolonged IRE–1α activation recruits (TNF–α)–receptor–associated factor 2 (TRAF2) and MAP kinase (MAPKKK) (ASK1), causing downstream signalling activation of NF–κB and JNK which upregulate the transcription of inflammatory genes. PERK upregulates CHOP to promote host cell apoptosis. The formation of IRE–1α and TRAF2 complex induces apoptosis via caspase activation. Adapted from Sprenkle et al. (2017)
Paper: Toxoplasma–host endoplasmic reticulum interaction: How T. gondii activates unfolded protein response and modulates immune response. Obed Cudjoe, et al. Curr Res Microb Sci. 2024;6(NA). PMC10861954, F4
Pathway figure: Apoptosis and Inflammatory Signal Pathways Associated with Unremitted ER Stress and UPR
